EC 2.6.1.29: diamine transaminase (BRENDA)
Reaction: An alpha,omega-diamine + 2-oxoglutarate = an omega-aminoaldehyde + L-glutamate
Class: Transferases > Transferring nitrogenous groups > Transaminases
Synonyms: amine transaminase, amine-ketoacid transaminase, aminotransferase, diamine, diamine aminotransferase, diamine-ketoglutaric transaminase
BRENDA pathways: glutamate and glutamine metabolism
KEGG pathways: Alanine, aspartate and glutamate metabolism; Arginine and proline metabolism; Butanoate metabolism; Microbial metabolism in diverse environments
MetaCyc pathways: 4-aminobutanoate degradation I; 4-aminobutanoate degradation II; 4-aminobutanoate degradation III; 4-aminobutanoate degradation V; GABA shunt I; GABA shunt II; L-lysine degradation I; L-lysine degradation X; nicotine degradation I (pyridine pathway); putrescine degradation I; putrescine degradation V

Protein in Pseudomonas fluorescens: G8Q4R3 [Galman 2017]; studied in [Grigoriou 2020]
Natural substrates and products in Pseudomonas fluorescens: an alpha,omega-diamine + 2-oxoglutarate -> an omega-aminoaldehyde + L-glutamate [Galman 2017]
Substrates and products in Pseudomonas fluorescens: 1-phenylpentane-2,4-dione + cadaverine -> ? (54% conversion at 5 mM cadaverine, 78% at 15 mM cadaverine) [Grigoriou 2020]; 1-phenylpentane-2,4-dione + o-xylylenediamine -> ? (35% conversion) [Grigoriou 2020]; 1-phenylpentane-2,4-dione + putrescine -> ? (28% conversion) [Grigoriou 2020]; 4-phenylbutan-2-one + cadaverine -> ? (25% conversion) [Grigoriou 2020]; 4-phenylbutan-2-one + o-xylylenediamine -> ? (17% conversion) [Grigoriou 2020]; 4-phenylbutan-2-one + putrescine -> ? (9% conversion) [Grigoriou 2020]; benzaldehyde + cadaverine -> ? (9% conversion) [Grigoriou 2020]; benzaldehyde + o-xylylenediamine -> ? (7% conversion) [Grigoriou 2020]; development of a whole-cell system for the co-production of an omega-TA and sacrificial smart amine donor. Optimization of reaction conditions, 5 mM amine substrate concentration. No activity with putrescine as amine donor and benzaldehyde as amine acceptor [Grigoriou 2020]
Cofactors in Pseudomonas fluorescens: pyridoxal 5'-phosphate [Galman 2017]; pyridoxal 5'-phosphate (PLP) [Grigoriou 2020]
pH range in Pseudomonas fluorescens: the ATA retains less than 20% activity in the intracellular neutral pH [Grigoriou 2020]
Temperature optimum in Pseudomonas fluorescens: 30 °C (assay at) [Grigoriou 2020]
Cloning in Pseudomonas fluorescens: gene spuC, recombinant overexpression in Escherichia coli strain BL21(DE3) [Galman 2017]; recombinant expression in Corynebacterium glutamicum [Grigoriou 2020]
Application in Pseudomonas fluorescens: synthesis (biocatalytic transamination with near-stoichiometric inexpensive amine donors mediated by bifunctional mono- and di-amine transaminases. Both monoamine and diamine transaminase activity is reported, allowing conversion of a wide range of target ketone substrates with just a small excess of amine donor. The diamine co-substrates (putrescine, cadaverine or spermidine) are bio-derived and the enzyme system results in very little waste, making it a greener strategy for the production of valuable amine fine chemicals and pharmaceuticals) [Galman 2017]; synthesis (diamine donors are used for effective equilibrium displacement of transaminase-mediated biotransformations. Whole-cell biotransformation using engineered Corynebacterium glutamicum cells, that produce diamine donors, is evaluated) [Grigoriou 2020]
Names used in Pseudomonas fluorescens: alpha,omega-diamine transaminase [Galman 2017]; bifunctional mono- and di-amine transaminase [Galman 2017]; Pf-SpuC [Galman 2017]; SpuC [Galman 2017]; (S)-selective ATA [Grigoriou 2020]; omega-diamine aminotransferase [Grigoriou 2020]; PfATA [Grigoriou 2020]

Protein in Pseudomonas putida: A0A4P8GNL5 [Galman 2017]; studied in [Grigoriou 2020]
Natural substrates and products in Pseudomonas putida: an alpha,omega-diamine + 2-oxoglutarate -> an omega-aminoaldehyde + L-glutamate [Galman 2017]
Substrates and products in Pseudomonas putida: 1-phenylpentane-2,4-dione + cadaverine -> ? (53% conversion at 5 mM cadaverine, 75% at 15 mM cadaverine) [Grigoriou 2020]; 1-phenylpentane-2,4-dione + o-xylylenediamine -> ? (25% conversion) [Grigoriou 2020]; 1-phenylpentane-2,4-dione + putrescine -> ? (24% conversion) [Grigoriou 2020]; 4-phenylbutan-2-one + cadaverine -> ? (18% conversion) [Grigoriou 2020]; 4-phenylbutan-2-one + o-xylylenediamine -> ? (11% conversion) [Grigoriou 2020]; 4-phenylbutan-2-one + putrescine -> ? (9% conversion) [Grigoriou 2020]; development of a whole-cell system for the co-production of an omega-TA and sacrificial smart amine donor. Optimization of reaction conditions, 5 mM amine substrate concentration. No activity with benzaldehyde as amine acceptor [Grigoriou 2020]
Cofactors in Pseudomonas putida: pyridoxal 5'-phosphate [Galman 2017]; pyridoxal 5'-phosphate (PLP) [Grigoriou 2020]
pH range in Pseudomonas putida: the ATA retains less than 20% activity in the intracellular neutral pH [Grigoriou 2020]
Temperature optimum in Pseudomonas putida: 30 °C (assay at) [Grigoriou 2020]
Cloning in Pseudomonas putida: gene spuC, recombinant overexpression in Escherichia coli strain BL21(DE3) [Galman 2017]; recombinant expression in Corynebacterium glutamicum [Grigoriou 2020]
Application in Pseudomonas putida: synthesis (biocatalytic transamination with near-stoichiometric inexpensive amine donors mediated by bifunctional mono- and di-amine transaminases. Both monoamine and diamine transaminase activity is reported, allowing conversion of a wide range of target ketone substrates with just a small excess of amine donor. The diamine co-substrates (putrescine, cadaverine or spermidine) are bio-derived and the enzyme system results in very little waste, making it a greener strategy for the production of valuable amine fine chemicals and pharmaceuticals) [Galman 2017]; synthesis (diamine donors are used for effective equilibrium displacement of transaminase-mediated biotransformations. Whole-cell biotransformation using engineered Corynebacterium glutamicum cells, that produce diamine donors, is evaluated) [Grigoriou 2020]
Names used in Pseudomonas putida: alpha,omega-diamine transaminase [Galman 2017]; alpha,omega-DTA [Galman 2017]; bifunctional mono- and di-amine transaminase [Galman 2017]; Pp-SpuC [Galman 2017]; SpuC [Galman 2017]; (S)-selective ATA [Grigoriou 2020]; omega-diamine aminotransferase [Grigoriou 2020]; PpATA [Grigoriou 2020]

Protein in Pseudomonas chlororaphis subsp. aureofaciens: A0A290U4C9 [Galman 2017]; studied in [Grigoriou 2020]
Natural substrates and products in Pseudomonas chlororaphis subsp. aureofaciens: an alpha,omega-diamine + 2-oxoglutarate -> an omega-aminoaldehyde + L-glutamate [Galman 2017]
Substrates and products in Pseudomonas chlororaphis subsp. aureofaciens: 1-phenylpentane-2,4-dione + cadaverine -> ? (43% conversion at 5 mM cadaverine, 80% at 15 mM cadaverine) [Grigoriou 2020]; 1-phenylpentane-2,4-dione + o-xylylenediamine -> ? (23% conversion) [Grigoriou 2020]; 1-phenylpentane-2,4-dione + putrescine -> ? (20% conversion) [Grigoriou 2020]; 4-phenylbutan-2-one + cadaverine -> ? (14% conversion) [Grigoriou 2020]; 4-phenylbutan-2-one + o-xylylenediamine -> ? (8% conversion) [Grigoriou 2020]; 4-phenylbutan-2-one + putrescine -> ? (6% conversion) [Grigoriou 2020]; development of a whole-cell system for the co-production of an omega-TA and sacrificial smart amine donor. Optimization of reaction conditions, 5 mM amine substrate concentration. No activity with benzaldehyde as amine acceptor [Grigoriou 2020]
Cofactors in Pseudomonas chlororaphis subsp. aureofaciens: pyridoxal 5'-phosphate [Galman 2017]; pyridoxal 5'-phosphate (PLP) [Grigoriou 2020]
pH range in Pseudomonas chlororaphis subsp. aureofaciens: the ATA retains less than 20% activity in the intracellular neutral pH [Grigoriou 2020]
Temperature optimum in Pseudomonas chlororaphis subsp. aureofaciens: 30 °C (assay at) [Grigoriou 2020]
Cloning in Pseudomonas chlororaphis subsp. aureofaciens: gene spuC, recombinant overexpression in Escherichia coli strain BL21(DE3) [Galman 2017]; recombinant expression in Corynebacterium glutamicum [Grigoriou 2020]
Application in Pseudomonas chlororaphis subsp. aureofaciens: synthesis (biocatalytic transamination with near-stoichiometric inexpensive amine donors mediated by bifunctional mono- and di-amine transaminases. Both monoamine and diamine transaminase activity is reported, allowing conversion of a wide range of target ketone substrates with just a small excess of amine donor. The diamine co-substrates (putrescine, cadaverine or spermidine) are bio-derived and the enzyme system results in very little waste, making it a greener strategy for the production of valuable amine fine chemicals and pharmaceuticals) [Galman 2017]; synthesis (diamine donors are used for effective equilibrium displacement of transaminase-mediated biotransformations. Whole-cell biotransformation using engineered Corynebacterium glutamicum cells, that produce diamine donors, is evaluated) [Grigoriou 2020]
Names used in Pseudomonas chlororaphis subsp. aureofaciens: alpha,omega-diamine transaminase [Galman 2017]; bifunctional mono- and di-amine transaminase [Galman 2017]; Pc-SpuC [Galman 2017]; SpuC [Galman 2017]; (S)-selective ATA [Grigoriou 2020]; omega-diamine aminotransferase [Grigoriou 2020]; PcATA [Grigoriou 2020]

Protein in Escherichia coli: studied in [Kim 1964, Kim 1971]
Natural substrates and products in Escherichia coli: putrescine + 2-oxoglutarate -> 4-aminobutanal + L-glutamate [Kim 1964, Kim 1971]
Substrates and products in Escherichia coli: 1,7-diaminoheptane + 2-oxoglutarate -> 7-aminoheptanal + L-glutamate (30% of the activity with putrescine) [Kim 1964, Kim 1971]; 4-aminobutanoate + 2-oxoglutarate -> 4-oxobutanoate + L-glutamate (11% of the activity with putrescine) [Kim 1964]; cadaverine + 2-oxoglutarate -> 5-aminopentanal + L-glutamate (equally active as putrescine) [Kim 1964, Kim 1971]; inactive with oxaloacetate [Kim 1964]; inactive with 1,3-diaminopropane, lysine, ornithine, spermidine [Kim 1964, Kim 1971]; putrescine + pyruvate -> 4-aminobutanal + L-alanine [Kim 1964, Kim 1971]; (+)-1,4-diaminobutan-2-ol + 2-oxoglutarate -> ? (30% of the activity with putrescine) [Kim 1971]; 1,6-diaminohexane + 2-oxoglutarate -> 6-aminohexanal + L-glutamate [Kim 1971]; 4-aminobutanoate + 2-oxoglutarate -> 4-oxobutanoate + L-glutamate [Kim 1971]; inactive with histamine, tyramine, 4-aminobutanol, beta-alanine [Kim 1971]
Cofactors in Escherichia coli: pyridoxal 5'-phosphate (required) [Kim 1964]; pyridoxal 5'-phosphate (purified enzyme normally active without added pyridoxal phosphate, absolute requirement when irradiated with UV light or treated with 2 mM phenylhydrazine and then with Norite) [Kim 1971]
Inhibitors (-) in Escherichia coli: cyanide (complete inhibition at 0.5 mM) [Kim 1971]; hydroxylamine (complete inhibition at 0.5 mM) [Kim 1971]; Semicarbazide (complete inhibition at 0.5 mM) [Kim 1971]
KM in Escherichia coli: 0.88 mM for 2-oxoglutarate (pH 7.6, room temperature) [Kim 1964, Kim 1971]; 2.7 mM for pyruvate (pH 7.6, room temperature) [Kim 1964, Kim 1971]
Specific activity in Escherichia coli: 1.63 µmol/min/mg [Kim 1964, Kim 1971]
pH optimum in Escherichia coli: 9-10 [Kim 1964, Kim 1971]
pH range in Escherichia coli: 8-10.5 (almost completely inactive at pH 7, pH 8 about 40% of maximum activity, pH 10.5 about 20% of maximum activity) [Kim 1964]
Storage in Escherichia coli: -15ºC, 0.03 M Tris-HCl buffer, pH 7.6, 1 month [Kim 1971]
Purification in Escherichia coli: precipitation with ammonium sulphate followed by column chromatography [Kim 1964, Kim 1971]

Protein in Ruegeria pomeroyi: studied in [Grigoriou 2020]
Substrates and products in Ruegeria pomeroyi: 1-phenylpentane-2,4-dione + cadaverine -> ? (75% conversion at 5 mM cadaverine, 99% at 15 mM cadaverine) [Grigoriou 2020]; 1-phenylpentane-2,4-dione + o-xylylenediamine -> ? (74% conversion) [Grigoriou 2020]; 1-phenylpentane-2,4-dione + putrescine -> ? (72% conversion) [Grigoriou 2020]; 4-phenylbutan-2-one + cadaverine -> ? (21% conversion) [Grigoriou 2020]; 4-phenylbutan-2-one + o-xylylenediamine -> ? (20% conversion) [Grigoriou 2020]; 4-phenylbutan-2-one + putrescine -> ? (19% conversion) [Grigoriou 2020]; development of a whole-cell system for the co-production of an omega-transaminase and sacrificial smart amine donor. Optimization of reaction conditions, 5 mM amine substrate concentration. No activity with benzaldehyde as amine acceptor [Grigoriou 2020]
Cofactors in Ruegeria pomeroyi: pyridoxal 5'-phosphate (PLP) [Grigoriou 2020]
pH range in Ruegeria pomeroyi: the ATA retains less than 20% activity in the intracellular neutral pH [Grigoriou 2020]
Temperature optimum in Ruegeria pomeroyi: 30 °C (assay at) [Grigoriou 2020]
Cloning in Ruegeria pomeroyi: recombinant expression in Corynebacterium glutamicum [Grigoriou 2020]
Application in Ruegeria pomeroyi: synthesis (diamine donors are used for effective equilibrium displacement of transaminase-mediated biotransformations. Whole-cell biotransformation using engineered Corynebacterium glutamicum cells, that produce diamine donors, is evaluated) [Grigoriou 2020]
Names used in Ruegeria pomeroyi: (S)-selective ATA [Grigoriou 2020]; 3HMU [Grigoriou 2020]; omega-diamine aminotransferase [Grigoriou 2020]

Protein in Pseudomonas aeruginosa: spuC (Q9I6J2) [Galman 2017]
Natural substrates and products in Pseudomonas aeruginosa: an alpha,omega-diamine + 2-oxoglutarate -> an omega-aminoaldehyde + L-glutamate [Galman 2017]
Cofactors in Pseudomonas aeruginosa: pyridoxal 5'-phosphate [Galman 2017]
Cloning in Pseudomonas aeruginosa: gene spuC, recombinant overexpression in Escherichia coli strain BL21(DE3) [Galman 2017]
Application in Pseudomonas aeruginosa: synthesis (biocatalytic transamination with near-stoichiometric inexpensive amine donors mediated by bifunctional mono- and di-amine transaminases. Both monoamine and diamine transaminase activity is reported, allowing conversion of a wide range of target ketone substrates with just a small excess of amine donor. The diamine co-substrates (putrescine, cadaverine or spermidine) are bio-derived and the enzyme system results in very little waste, making it a greener strategy for the production of valuable amine fine chemicals and pharmaceuticals) [Galman 2017]
Names used in Pseudomonas aeruginosa: alpha,omega-diamine transaminase [Galman 2017]; alpha,omega-DTA [Galman 2017]; bifunctional di-amine transaminase [Galman 2017]; Pa-SpuC [Galman 2017]; SpuC [Galman 2017]

Protein in Streptomyces clavuligerus: studied in [Bascarán 1991, Madduri 1989]
Natural substrates and products in Streptomyces clavuligerus: cadaverine + 2-oxoglutarate -> 5-aminopentanal + L-glutamate (enzyme catalyzes the second step in lysine catabolism) [Madduri 1989]
Substrates and products in Streptomyces clavuligerus: cadaverine + 2-oxoglutarate -> 5-aminopentanal + L-glutamate [Madduri 1989]
Specific activity in Streptomyces clavuligerus: values with different nitrogen sources [Bascarán 1991]; 0.00238 µmol/min/mg [Madduri 1989]
Temperature optimum in Streptomyces clavuligerus: 37 °C (assay at) [Madduri 1989]

Protein in Amycolatopsis lactamdurans / Streptomyces parvulus: studied in [Madduri 1989]
Natural substrates and products in Amycolatopsis lactamdurans / Streptomyces parvulus: cadaverine + 2-oxoglutarate -> 5-aminopentanal + L-glutamate (enzyme catalyzes the second step in lysine catabolism) [Madduri 1989]
Substrates and products in Amycolatopsis lactamdurans / Streptomyces parvulus: cadaverine + 2-oxoglutarate -> 5-aminopentanal + L-glutamate [Madduri 1989]
Specific activity in Amycolatopsis lactamdurans / Streptomyces parvulus: 0.00064 µmol/min/mg [Madduri 1989]
Temperature optimum in Amycolatopsis lactamdurans / Streptomyces parvulus: 37 °C (assay at) [Madduri 1989]

Protein in Streptomyces glaucescens: studied in [Madduri 1989]
Natural substrates and products in Streptomyces glaucescens: cadaverine + 2-oxoglutarate -> 5-aminopentanal + L-glutamate (enzyme catalyzes the second step in lysine catabolism) [Madduri 1989]
Substrates and products in Streptomyces glaucescens: cadaverine + 2-oxoglutarate -> 5-aminopentanal + L-glutamate [Madduri 1989]
Specific activity in Streptomyces glaucescens: 0.00116 µmol/min/mg [Madduri 1989]
Temperature optimum in Streptomyces glaucescens: 37 °C (assay at) [Madduri 1989]

Protein in Streptomyces griseus: studied in [Madduri 1989]
Natural substrates and products in Streptomyces griseus: cadaverine + 2-oxoglutarate -> 5-aminopentanal + L-glutamate (enzyme catalyzes the second step in lysine catabolism) [Madduri 1989]
Substrates and products in Streptomyces griseus: cadaverine + 2-oxoglutarate -> 5-aminopentanal + L-glutamate [Madduri 1989]
Specific activity in Streptomyces griseus: 0.00192 µmol/min/mg [Madduri 1989]
Temperature optimum in Streptomyces griseus: 37 °C (assay at) [Madduri 1989]

Protein in Streptomyces lividans: studied in [Madduri 1989]
Natural substrates and products in Streptomyces lividans: cadaverine + 2-oxoglutarate -> 5-aminopentanal + L-glutamate (enzyme catalyzes the second step in lysine catabolism) [Madduri 1989]
Substrates and products in Streptomyces lividans: cadaverine + 2-oxoglutarate -> 5-aminopentanal + L-glutamate [Madduri 1989]
Specific activity in Streptomyces lividans: 0.0021 µmol/min/mg [Madduri 1989]
Temperature optimum in Streptomyces lividans: 37 °C (assay at) [Madduri 1989]

Protein in Streptomyces phaeochromogenes: studied in [Madduri 1989]
Natural substrates and products in Streptomyces phaeochromogenes: cadaverine + 2-oxoglutarate -> 5-aminopentanal + L-glutamate (enzyme catalyzes the second step in lysine catabolism) [Madduri 1989]
Substrates and products in Streptomyces phaeochromogenes: cadaverine + 2-oxoglutarate -> 5-aminopentanal + L-glutamate [Madduri 1989]
Specific activity in Streptomyces phaeochromogenes: 0.00248 µmol/min/mg [Madduri 1989]
Temperature optimum in Streptomyces phaeochromogenes: 37 °C (assay at) [Madduri 1989]

Protein in Streptomyces rimosus: studied in [Madduri 1989]
Natural substrates and products in Streptomyces rimosus: cadaverine + 2-oxoglutarate -> 5-aminopentanal + L-glutamate (enzyme catalyzes the second step in lysine catabolism) [Madduri 1989]
Substrates and products in Streptomyces rimosus: cadaverine + 2-oxoglutarate -> 5-aminopentanal + L-glutamate [Madduri 1989]
Specific activity in Streptomyces rimosus: 0.0011 µmol/min/mg [Madduri 1989]
Temperature optimum in Streptomyces rimosus: 37 °C (assay at) [Madduri 1989]

Protein in Streptomyces venezuelae: studied in [Madduri 1989]
Natural substrates and products in Streptomyces venezuelae: cadaverine + 2-oxoglutarate -> 5-aminopentanal + L-glutamate (enzyme catalyzes the second step in lysine catabolism) [Madduri 1989]
Substrates and products in Streptomyces venezuelae: cadaverine + 2-oxoglutarate -> 5-aminopentanal + L-glutamate [Madduri 1989]
Specific activity in Streptomyces venezuelae: 0.00156 µmol/min/mg [Madduri 1989]
Temperature optimum in Streptomyces venezuelae: 37 °C (assay at) [Madduri 1989]

Protein in Streptomyces viridochromogenes: studied in [Madduri 1989]
Natural substrates and products in Streptomyces viridochromogenes: cadaverine + 2-oxoglutarate -> 5-aminopentanal + L-glutamate (enzyme catalyzes the second step in lysine catabolism) [Madduri 1989]
Substrates and products in Streptomyces viridochromogenes: cadaverine + 2-oxoglutarate -> 5-aminopentanal + L-glutamate [Madduri 1989]
Specific activity in Streptomyces viridochromogenes: 0.00167 µmol/min/mg [Madduri 1989]
Temperature optimum in Streptomyces viridochromogenes: 37 °C (assay at) [Madduri 1989]

Protein in Amycolatopsis lactamdurans NRRL 3802 / Streptomyces clavuligerus NRRL 3585 / Streptomyces glaucescens GLAO / Streptomyces griseus NRRL 3851 / Streptomyces lividans TK24 / Streptomyces parvulus ISP5048 / Streptomyces phaeochromogenes B2196 / Streptomyces rimosus NRRL 2234 / Streptomyces venezuelae ISP5230 / Streptomyces viridochromogenes CUB416: studied in [Madduri 1989]
Natural substrates and products in Amycolatopsis lactamdurans NRRL 3802 / Streptomyces clavuligerus NRRL 3585 / Streptomyces glaucescens GLAO / Streptomyces griseus NRRL 3851 / Streptomyces lividans TK24 / Streptomyces parvulus ISP5048 / Streptomyces phaeochromogenes B2196 / Streptomyces rimosus NRRL 2234 / Streptomyces venezuelae ISP5230 / Streptomyces viridochromogenes CUB416: cadaverine + 2-oxoglutarate -> 5-aminopentanal + L-glutamate (enzyme catalyzes the second step in lysine catabolism) [Madduri 1989]
Substrates and products in Amycolatopsis lactamdurans NRRL 3802 / Streptomyces clavuligerus NRRL 3585 / Streptomyces glaucescens GLAO / Streptomyces griseus NRRL 3851 / Streptomyces lividans TK24 / Streptomyces parvulus ISP5048 / Streptomyces phaeochromogenes B2196 / Streptomyces rimosus NRRL 2234 / Streptomyces venezuelae ISP5230 / Streptomyces viridochromogenes CUB416: cadaverine + 2-oxoglutarate -> 5-aminopentanal + L-glutamate [Madduri 1989]

Protein in Pseudomonas aeruginosa 1C / Pseudomonas aeruginosa ATCC 15692 / Pseudomonas aeruginosa CIP 104116 / Pseudomonas aeruginosa DSM 22644 / Pseudomonas aeruginosa JCM 14847 / Pseudomonas aeruginosa LMG 12228 / Pseudomonas aeruginosa PRS 101: spuC (Q9I6J2) [Galman 2017]
Natural substrates and products in Pseudomonas aeruginosa 1C / Pseudomonas aeruginosa ATCC 15692 / Pseudomonas aeruginosa CIP 104116 / Pseudomonas aeruginosa DSM 22644 / Pseudomonas aeruginosa JCM 14847 / Pseudomonas aeruginosa LMG 12228 / Pseudomonas aeruginosa PRS 101: an alpha,omega-diamine + 2-oxoglutarate -> an omega-aminoaldehyde + L-glutamate [Galman 2017]

Protein in Pseudomonas fluorescens F113: G8Q4R3 [Galman 2017]
Natural substrates and products in Pseudomonas fluorescens F113: an alpha,omega-diamine + 2-oxoglutarate -> an omega-aminoaldehyde + L-glutamate [Galman 2017]

References:
[Kim 1964] Kim, K.H. Purification and properties of a diamine alpha-ketoglutarate transaminase from Escherichia coli (1964), J. Biol. Chem., 239, 783-786.
[Kim 1971] Kim, K.H.; Tchen, T.T. Diamine-alpha-ketoglutarate aminotransferase (Escherichia coli) (1971), Methods Enzymol., 17B, 812-815.
[Bascarán 1991] Bascarán, V.; Sánchez, L.; Hardisson, C.; Braña, A.F. Stringent response and initiation of secondary metabolism in Streptomyces clavuligerus (1991), J. Gen. Microbiol., 137, 1625-1634.
[Madduri 1989] Madduri, K.; Stuttard, C.; Vining, L.C. Lysine catabolism in Streptomyces spp. is primarily through cadaverine: beta-lactam producers also make alpha-aminoadipate (1989), J. Bacteriol., 171, 299-302.
[Galman 2017] Galman, J.; Slabu, I.; Weise, N.; Iglesias, C.; Parmeggiani, F.; Lloyd, R.; Turner, N. Biocatalytic transamination with near-stoichiometric inexpensive amine donors mediated by bifunctional mono- and di-amine transaminases (2017), Green Chem., 19, 361-366 .
[Grigoriou 2020] Grigoriou, S.; Kugler, P.; Kulcinskaja, E.; Walter, F.; King, J.; Hill, P.; Wendisch, V.F.; O'Reilly, E. Development of a Corynebacterium glutamicum bio-factory for self-sufficient transaminase reactions (2020), Green Chem., 22, 4128-4132 .